Compound: Cammaconine
KEGG compound C08666
Also called: Columbiananine

Properties:
* Formula: C23H37NO5
* Exact mass: 407.2672
* Mol weight: 407.54

Cross-references:
* CAS: 32152-70-8
* PubChem: 10859
* ChEBI: 3340
* KNApSAcK: C00001622
* J-GLOBAL: J39.982E
